MNXR187333: reaction in the MetaNetX namespace

Reaction: 5Prime-OH-Terminated-RNAs (MNXM729272) + a [pre-mRNA]-3'-adenosine-2',3'-cyclophosphate (MNXM744003) = RNA-Containing-Adenosine (MNXM744352)
Not balanced or not checked.

The same reaction in each source database:
- ModelSEED rxn47219: RNA-Containing-Adenosine = 5Prime-OH-Terminated-RNAs + RNA-3-Adenosine-23-Cyclophosphate
